MNXR187641: reaction in the MetaNetX namespace

Reaction: 2 H(+) + 2 Reduced-ferredoxins + O2 + 1-linoleoyl-2-(3E)-hexadecenoyl-phosphatidylglycerol = 2 Oxidized-ferredoxins + 1-alpha-linolenoyl-2-(3E)-hexadecenoyl-phosphatidylglycerol + 2 H2O
Mass and charge balanced.
Compounds:
- H(+) (MNXM1; mnx:PROTON), H, charge 1, SMILES [H+]
- Reduced-ferredoxins (MNXM681091; seedM:cpd28082), Fe2S2*8, charge 5, SMILES [*][*][Fe+2]1([*][*])S[Fe+3]([*][*])([*][*])S1
- O2 (MNXM735438; chebi:15379), O2, charge 0, SMILES O=O
- 1-linoleoyl-2-(3E)-hexadecenoyl-phosphatidylglycerol (MNXM7979; metacycM:CPD-2185), C40H72O10P, charge -1, SMILES CCCCC/C=C\C/C=C\CCCCCCCC(=O)OC[C@H](COP(=O)([O-])OC[C@@H](O)CO)OC(=O)C/C=C/CCCCCCCCCCCC
- Oxidized-ferredoxins (MNXM588581; seedM:cpd27757), Fe2S2*8, charge 6, SMILES [*][*][Fe+3]1([*][*])S[Fe+3]([*][*])([*][*])S1
- 1-alpha-linolenoyl-2-(3E)-hexadecenoyl-phosphatidylglycerol (MNXM9576; metacycM:CPD-2186), C40H70O10P, charge -1, SMILES CC/C=C\C/C=C\C/C=C\CCCCCCCC(=O)OC[C@H](COP(=O)([O-])OC[C@@H](O)CO)OC(=O)C/C=C/CCCCCCCCCCCC
- H2O (WATER; mnx:WATER), H2O, charge 0, SMILES [H]O[H]

The same reaction in each source database:
- ModelSEED rxn47797: O2 + 2 H+ + 1-(9Z,12Z-octadecadienoyl)-2-(3E-hexadecenoyl)-sn-glycero-3-phospho-(1'-sn-glycerol) + 2 Reduced-ferredoxins = 2 H2O + 1-(9Z,12Z,15Z-octadecatrienoyl)-2-(3E-hexadecenoyl)-sn-glycero-3-phospho-(1'-sn-glycerol) + 2 Oxidized-ferredoxins
